Pathway figure: Examples of the major immune escape mechanisms of different types of cancers displaying the involvement of the PI3K signaling pathway
Paper: PI3K Functions in Cancer Progression, Anticancer Immunity and Immune Evasion by Tumors. Francesco Dituri, et al. Clin Dev Immunol. 2011;2011:947858. PMC3199188, Figure 2
Candidate Homo sapiens genes, from OCR of the figure and alias matching: TGFB1, KLRK1, MICA, TGFB2, PIK3CG, PIK3R6, IL10, PIK3R3, PIK3CD, PIK3CB, PIK3R5, PIK3CA, TGFB3, PIK3R4

Caption: Examples of the major immune escape mechanisms of different types of cancers displaying the involvement of the PI3K signaling pathway. ↑: upregulation; ↓: downregulation; →: activation/secretion; ⊤: inhibition.
